Regulon: VIBHAR_07005 regulon
Organism: Photobacterium profundum SS9
Source: RegPrecise 3
Regulator type: Transcription factor
Size: 3 genes in 1 operons
Method: comparative genomics reconstruction; positions are relative to the first gene's start codon
Biological process: Multidrug resistance; Multidrug efflux
Regulator family: GntR/Others
Regulator locus tag: PBPRA2039
Regulog: VIBHAR_07005 - Vibrionales

Regulated operons:
Operon VIBHAR_07005-XAC1547-XAC1546
  Site: TGGTGTTATATATCACTATAACAGTA at -47 (score 6.5)
  VIBHAR_07005 (PBPRA2039): Transcriptional regulator, GntR family
  XAC1547 (PBPRA2038): ABC transporter, ATP-binding protein
  XAC1546 (PBPRA2037): ABC transporter, permease protein
